One subsystem of OptFlux repository model iFF708, a genome-scale metabolic model of an organism that the file does not name: 4 reactions.

1. (DL)-glycerol-3-phosphatase 2
   sn-glycerol 3-phosphate => phosphate + glycerol  (cytosol)

2. Chitin deacetylase 2
   chitin => chitosan + acetate  (cytosol)

3. Chitin deacetylase 1
   chitin => chitosan + acetate  (cytosol)

4. (DL)-glycerol-3-phosphatase 1
   sn-glycerol 3-phosphate => phosphate + glycerol  (cytosol)

Subsystem: Aminosugars metabolism